Bloc1s1 (MGI:MGI:1195276)
GO-CAM causal activity model. Organism: Mus musculus.

Annotated activities:
- Bloc1s1 has protein binding; input Snapin [physical interaction: PMID 15102850]
- Bloc1s1 has protein binding; input Bloc1s2 [physical interaction: PMID 15102850]
- Bloc1s1 has protein binding; input Bloc1s3 [physical interaction: PMID 15102850]
Other statements:
- Bloc1s1 (located in cytosol (part of liver)) [direct assay: PMID 15102850]
- Bloc1s1 (located in mitochondrion) [high throughput direct assay: PMID 18614015]
- Bloc1s1 (part of BLOC-1 complex) [direct assay: PMID 15102850]